Drug: Magnolignan
KEGG drug D09209

Properties:
Formula: C18H22O2
Exact mass: 270.162
Mol weight: 270.3661
Source: Mgnolia

Efficacy:
Pigmentation agent, Tyrosinase maturation inhibitor

Comment:
Magnolol analog

Cross-references:
CAS: 20601-85-8
PubChem: 96025889
LigandBox: D09209
NIKKAJI: J277.754A
